Reaction: 3-cis-dodecenoyl-CoA delta3-cis-delta2-trans-isomerase
KEGG reaction R04100

Equation:
3-cis-Dodecenoyl-CoA <=> 2-trans-Dodecenoyl-CoA

Compounds:
  3-cis-Dodecenoyl-CoA (C02944, C33H56N7O17P3S)
  2-trans-Dodecenoyl-CoA (C03221, C33H56N7O17P3S)

Substrate-product pairs:
  3-cis-Dodecenoyl-CoA / 2-trans-Dodecenoyl-CoA (RC01078)

Enzymes:
  Delta3-Delta2-enoyl-CoA isomerase (EC 5.3.3.8)

Cross-references:
  RHEA: 23719
